Ortholog: phytol kinase
KEGG ortholog K18678
Symbol: VTE5
EC: 2.7.1.182

Reactions catalysed:
  CTP + Phytol <=> CDP + Phytyl phosphate (R10659)

Functional classification:
  KEGG Orthology (KO) > Not Included in Pathway or Brite > Unclassified: metabolism > Enzymes with EC numbers
  Enzymes > 2. Transferases > 2.7  Transferring phosphorus-containing groups > 2.7.1  Phosphotransferases with an alcohol group as acceptor > 2.7.1.182  phytol kinase

Genes in model organisms:
  Arabidopsis thaliana (thale cress): VTE5
  Oryza sativa japonica (Japanese rice): 4337355
  Synechocystis sp. PCC 6803: slr1652

Cross-references:
  COG: COG0170
  GO: 0010276

References:
  Valentin HE et al. The Arabidopsis vitamin E pathway gene5-1 mutant reveals a critical role for phytol kinase in seed tocopherol biosynthesis. Plant Cell 18:212-24 (2006) doi:10.1105/tpc.105.037077
